anandamide biosynthesis I

Organisms with evidence: Homo sapiens
Source: MetaCyc
The source copy stores no step order; order and directions below are inferred from shared metabolites.

Identifier: PWY-8051
Synonyms: the transacylation-phosphodiesterase pathway
Pathway class: Anandamide Biosynthesis
Expected taxonomic range: Metazoa
Key reactions: N-arachidonoyl-phosphatidylethanolamine-hydrolysing phospholipase; N-arachidonoyl-1-acyl-2-lysophosphatidylethanolamine phosphodiesterase; phospholipase A2

Reactions in order:
1. an N-arachidonoyl-phosphatidylethanolamine + H2O => an N-arachidonoyl-1-acyl-2-lysophosphatidylethanolamine + a fatty acid + H+ (EC 3.1.1.4; RXN-20546)
   enzyme: N-arachidonoyl-phosphatidylethanolamine sn-2 acylhydrolase [Homo sapiens], encoded by PLA2G1B (P04054); located in secretory granule, cytosol, extracellular space
   follows step 10
2. an N-arachidonoyl-1-acyl-2-lysophosphatidylethanolamine + H2O => sn-glycero-3-phospho-N-(arachidonoyl)ethanolamine + a fatty acid + H+ (EC 3.1.1.4; RXN-20555)
   enzyme: N-acyl-1-acyl-lysophosphatidylethanolamine sn-1 acylhydrolase (lyso-N-acylphosphatidylethanolamine lipase), gene not recorded
3. an N-arachidonoyl-phosphatidylethanolamine + H2O => an N-arachidonoyl-2-acyl-1-lysophosphatidylethanolamine + a fatty acid + H+ (EC 3.1.1.32; RXN-20560)
   enzyme: N-acyl-phosphatidylethanolamine sn-1 acylhydrolase (lyso-N-acylphosphatidylethanolamine lipase), gene not recorded
   follows step 10
4. an N-arachidonoyl-2-acyl-1-lysophosphatidylethanolamine + H2O => sn-glycero-3-phospho-N-(arachidonoyl)ethanolamine + a fatty acid + H+ (EC 3.1.1.4; RXN-20561)
   enzyme: N-acyl-2-acyl-lysophosphatidylethanolamine sn-2 acylhydrolase (lyso-N-acylphosphatidylethanolamine lipase), gene not recorded
5. sn-glycero-3-phospho-N-(arachidonoyl)ethanolamine + H2O => anandamide + sn-glycerol 3-phosphate + H+ (EC 3.1.4.46; RXN-20556)
   enzyme: sn-glycero-3-phospho-N-(arachidonoyl)ethanolamine phosphodiesterase [Homo sapiens], encoded by GDE1 (Q9NZC3); located in cytoplasm, plasma membrane (sensu Animalia)
   follows step 2
6. arachidonoyl-CoA + sn-glycerol 3-phosphate => 1-arachidinoyl-sn-glycerol 3-phosphate + coenzyme A (EC 2.3.1.15; RXN-20513)
   enzyme: glycerol 3-phosphate acyltransferase, gene not recorded
7. an acyl-CoA + 1-arachidinoyl-sn-glycerol 3-phosphate => a 1-arachidonoyl-2-acyl-sn-glycerol 3-phosphate + coenzyme A (EC 2.3.1.51; RXN-20512)
   enzyme: 1-acyl-sn-glycerol-3-phosphate acyltransferase delta, gene not recorded
8. a 1-arachidonoyl-2-acyl-sn-glycerol 3-phosphate + H2O => a 1-arachidonoyl-2-acyl-sn-glycerol + phosphate (EC 3.1.3.4; RXN-20514)
   enzyme: phosphatidate phosphatase (phospholipid phosphatase 4), gene not recorded
9. a 1-arachidonoyl-2-acyl-sn-glycerol + CDP-choline => a 1-arachidonoyl-2-acyl-sn-glycero-3-phosphocholine + CMP + H+ (EC 2.7.8.2; RXN-20511)
   enzyme: 1,2-diacyl-sn-glycerol cholinephosphotransferase (choline/ethanolaminephosphotransferase 1), gene not recorded
10. an L-1-phosphatidylethanolamine + a 1-arachidonoyl-2-acyl-sn-glycero-3-phosphocholine => an N-arachidonoyl-phosphatidylethanolamine + a 2-acyl-sn-glycero-3-phosphocholine + H+ (EC 2.3.1.M82; RXN-20503)
   enzyme: phosphatidylcholine:phosphatidylethanolamine N-arachidonoyltransferase [Homo sapiens], encoded by PLA/AT2 (Q9NWW9); located in membrane, cytoplasm
   enzyme: phosphatidylchole:phosphatidylethanolamine N-arachidonoyltransferase [Homo sapiens], encoded by PLA/AT5 (Q96KN8)
   enzyme: phosphatidylcholine:phosphatidylethanolamine N-arachidonoyltransferase [Homo sapiens], encoded by PLA/AT1 (Q9HDD0); located in membrane
11. an N-arachidonoyl-phosphatidylethanolamine + H2O => anandamide + a 1,2-diacyl-sn-glycerol 3-phosphate + H+ (EC 3.1.4.54; RXN-20502)
   enzyme: N-arachidonoyl-phosphatidylethanolamine-hydrolysing phospholipase [Homo sapiens], encoded by NAPEPLD (Q6IQ20); cofactors: Zn2+; activated by Mg2+ (allosteric)
12. an N-arachidonoyl-1-acyl-2-lysophosphatidylethanolamine + H2O => a 1-acyl-sn-glycerol 3-phosphate + anandamide + H+ (EC 3.1.4.39; RXN-20547)
   enzyme: N-arachidonoyl-1-acyl-2-lysophosphatidylethanolamine phosphodiesterase [Homo sapiens], encoded by ENPP2 (Q13822); located in plasma membrane (sensu Animalia)
   follows step 1

Genes (7): PLA2G1B, GDE1, PLA/AT2, PLA/AT5, PLA/AT1, NAPEPLD, ENPP2
